folate polyglutamylation

Organism: Arabidopsis thaliana
Source: AraCyc PMN 17

Identifier: PWY-2161
Pathway class: Folate Biosynthesis
Linked pathways: 5,10-methylenetetrahydropteroyl mono-L-glutamate -> folate transformations II (plants)
References: PMID 11337394, 9190084, 11960743, 2201683, 1536856, 11752472, 1644815, 12668769, 11501996, 10598551, 2688305, 2985605, 3536926

Summary:
Supporting evidence for this pathway in Arabidopsis thaliana col: This pathway is on the list of Common Viridiplantae Pathways (CVP) generated for the COMET project, which includes pathways that are thought to be present in all or most Viridiplantae species including algae. All UPP pathways are automatically imported into databases regardless of Pathologic predictions. Summary from MetaCyc: Folates are required in a variety of reactions (known as one-carbon metabolism) in both prokaryotic and eukaryotic tissues, where they act as carriers of one-carbon units in various oxidation states. These one-carbon units are utilized in the biosynthesis of various cellular components, including glycine, methionine, formylmethionine, thymidylate, pantothenate and purine nucleotides. During folate biosynthesis (as described in superpathway of tetrahydrofolate biosynthesis and salvage) the enzyme EC 6.3.2.12, adds a glutamate residue to 7,8-dihydropteroate, resulting in 7,8-dihydrofolate monoglutamate, also known as H2PteGlu1. This molecule in turn is reduced by EC 1.5.1.3 (FolA) to 5,6,7,8-tetrahydrofolate (H4PteGlu1, or THF), which can be converted to several other folate molecules [PMID 11501996]. However, most folate molecules are further modified in cells by successive additions of glutamate residues, forming folate polyglutamates (or folylpoly-γ-glutamates). Most of the glutamates are added by γ-carboxy-linked polyglutamylation via an amide linkage to the γ-carboxylate group of the folate or folate derivative. Since these isopeptide bonds are not the normal amide bonds they are not hydrolyzed by peptidases or proteases that are specific for α-carboxyl-linked peptide bonds. The addition of glutamyl residues probably occurs after the reduction of newly synthesized dihydrofolate to tetrahydrofolate and its conversion to other tetrahydrofolate derivatives. The glutamylation of folate residues serves several goals: it prevents the efflux of folates out of the cell, it increases the binding of folate cofactors to the enzymes of folate interconversion and biosynthesis, and in mammals, it allows the accumulation of folates in the mitochondria, which is required for glycine synthesis [PMID 10598551]. Folylpolyglutamates are generally better substrates for folate-dependent enzymes than their monoglutamyl counterparts. Km values decrease with increasing oligo-γ-glutamyl chain length [PMID 2688305]. At least in one case, the vitamin B12-independent methionine synthetase, there is an absolute requirement for the polyglutamate cofactor [PMID 2985605]. In addition, many folate enzymes are multifunctional and channel one-carbon units between reactions without achieving equilibrium with the cell medium. Therefore, the conjugated oligo-γ-glutamyl chain can potentially regulate the reaction rates, and allows channeling of the substrate between enzymes in a way which controls biosynthetic pathways [PMID 2688305]. Folylpoly-γ-glutamate synthetase (FPGS), the enzyme that catalyzes the conversion of folates to polyglutamates, has been purified from several organisms, including Escherichia coli [PMID 2985605]. It is a MgATP-dependent enzyme present in all cells. FPGS forms a complex with MgATP, a folate derivative, and glutamate, in an ordered manner whereby the three substrates are added sequentially [PMID 11501996]. In Escherichia coli, FPGS is a bi-functional enzyme, which also catalyzes the addition of glutamate to 7,8-dihydropteroate, generating 7,8,-dihydrofolate (dihydrofolate synthetase, (E.C# 6.3.2.12). In exponentially growing cells of Escherichia coli folylpoly-γ- glutamates have short glutamate chain lengths: mono- and triglutamate derivatives are most abundant, with tetra-, penta- and hexaglutamate derivatives also present (in order of decreasing abundance). However, in stationary phase, cells contain longer-chain-length folypolyglutamates, with the predominant chain length containing six or seven glutamyl residues. These longer chains are generated by a second enzyme, which adds glutamate moieties in α-linkage to tetrahydropteroyl- triglutamates [PMID 3536926]. However, this enzyme has not been purified, nor has the gene encoding it been identified. Both folylpolyglutamate synthetases can accept several different folate derivatives as substrates. It seems that the preferred substrate for the addition of a second glutamate residue is 10-formyl-THF (10-formyl-H4PteGlu1), while the preferred substrate for the addition of a third glutamate residue is the glutamated form of 5,10-methylene-THF (5,10-methylene-H4PteGlu2).

Steps:
1. a tetrahydrofolate + ATP + formate <=> a 10-formyltetrahydrofolate + ADP + phosphate (EC 6.3.4.3; FORMATETHFLIG-RXN)
   enzyme: formate--tetrahydrofolate ligase, encoded by AT2G12200, AT2G12280
   enzyme: formate-tetrahydrofolate ligase, encoded by AT1G50480; evidence: PMID 1644815, 12668769. Note: The spinach 10-formyl-THF synthetase sequence [PMID 1644815] was used to screen the Arabidopsis dbEST to select an N-terminal sequence homolog to the spinach sequence. Finally a cDNA was isolated containing an amino acid sequence conserved in other 10-formyl-THF synthetases. Unlike in other eukaryotes, where a trifunctional enzyme (C1-THF-synthase) converts 10-formyl-THF to 5,10-methylene-THF, plants have been shown to possess a monofunctional 10-formyl-THF synthetase. Furthermore, it has been demonstrated that the C1-THF synthase/SHMT pathway (which includes the 10-formyl-THF synthetase) in Arabidopsis can compensate for deficiency of serine when the primary glycine decarboxylase complex/serine hydroxymethyltransferase (GDC/SHMT) pathway is disturbed [PMID 12668769]. The 10-formyl-THF synthetase isolated from pea exhibited a strong preference for polyglutamylated substrates. The affinity increased significantly from mono (Km = 40 uM) to pentaglutamylated THF (Km = 3 uM).
   enzyme: 10-formyltetrahydrofolate synthetase, encoded by AT1G50480; evidence: PMID 1644815, 12668769. Note: The spinach 10-formyl-THF synthetase sequence [PMID 1644815] was used to screen the Arabidopsis dbEST to select an N-terminal sequence homolog to the spinach sequence. Finally a cDNA was isolated containing an amino acid sequence conserved in other 10-formyl-THF synthetases. Unlike in other eukaryotes, where a trifunctional enzyme (C1-THF-synthase) converts 10-formyl-THF to 5,10-methylene-THF, plants have been shown to possess a monofunctional 10-formyl-THF synthetase. Furthermore, it has been demonstrated that the C1-THF synthase/SHMT pathway (which includes the 10-formyl-THF synthetase) in Arabidopsis can compensate for deficiency of serine when the primary glycine decarboxylase complex/serine hydroxymethyltransferase (GDC/SHMT) pathway is disturbed [PMID 12668769]. The 10-formyl-THF synthetase isolated from pea exhibited a strong preference for polyglutamylated substrates. The affinity increased significantly from mono (Km = 40 uM) to pentaglutamylated THF (Km = 3 uM).
2. a 10-formyltetrahydrofolate + L-glutamate + ATP => a 10-formyltetrahydrofolate + ADP + phosphate (EC 6.3.2.17; FORMYLTHFGLUSYNTH-RXN)
   enzyme: tetrahydrofolylpolyglutamate synthase, encoded by AT3G55630; located in cytosol; evidence: PMID 11752472. Note: The Arabidopsis genome was searched for sequences similar to dihydrofolate synthetase/folylpolyglutamate synthetase (DHFS/FPGS) signatures and four cDNA's were retrieved. The molecular functions of the cDNA's were tested by functional complementing mutant yeasts defect in either DHFS or FPGS activity. Protein extracts from the complemented yeast were used to confirm the specific function of the enzyme in vitro. Three cDNA's encoded for folylpolyglutamate synthetase activity (FPGS) but did not exhibit any dihydrofolate synthetase activity (DHFS). Interestingly, in contrast to any other FPGS analyzed in other organisms, Arabidopsis has a set of FPGS's, which not only have different subcellular locations but are encoded by three different genes. One of them, named AtDFD (At3g55630), encoded for the FPGS located in the cytosol catalyzing the addition of glutamyl residues to the different tetrafolate derivatives. The fact that each compartment of the cell possesses its own, probably transcriptional regulated FPGS supports the view that the unconjugated form of tetrahydrofolate (THF) may represent the transport form of THF which has to be distributed between mitochondria (origin of THF), cytosol and chloroplasts. The FPGS in generating the polyglutamylated isoforms prevent the transport of those different derivatives and process their cell-compartment-dependent biosynthesis [PMID 11752472].
   enzyme: 10-formyl-THF folylpolyglutamate synthetase, encoded by AT3G10160; activated by (6S)-5-formyl-tetrahydrofolate mono-L-glutamate (allosteric); located in mitochondrial matrix; evidence: PMID 11752472. Note: The Arabidopsis genome was searched for sequences similar to dihydrofolate synthetase/folylpolyglutamate synthetase (DHFS/FPGS) signatures and four cDNA's were retrieved. The molecular functions of the cDNA's were tested by functional complementing mutant yeasts defect in either DHFS or FPGS activity. Protein extracts from the complemented yeast were used to confirm the specific function of the enzyme in vitro. Three cDNA's encoded for folylpolyglutamate synthetase activity (FPGS) but did not exhibit any dihydrofolate synthetase activity (DHFS). Interestingly, in contrast to any other FPGS analyzed in other organisms, Arabidopsis has a set of FPGS's, which not only have different subcellular locations but are encoded by three different genes. One of them, named AtDFC (At3g10160), encoded for the FPGS located in the matrix of mitochondria catalyzing the addition of glutamyl residues to the different tetrafolate derivatives. The fact that each compartment of the cell possesses its own, probably transcriptional regulated FPGS supports the view that the unconjugated form of tetrahydrofolate (THF) may represent the transport form of THF which has to be distributed between mitochondria (origin of THF), cytosol and chloroplasts. The FPGS in generating the polyglutamylated isoforms prevent the transport of those different derivatives and process their cell-compartment-dependent biosynthesis [PMID 11752472].
   enzyme: folylpolyglutamate synthetase, encoded by AT5G05980; located in chloroplast stroma; evidence: PMID 11752472. Note: The Arabidopsis genome was searched for sequences similar to dihydrofolate synthetase/folylpolyglutamate synthetase (DHFS/FPGS) signatures and four cDNA's were retrieved. The molecular functions of the cDNA's were tested by functional complementing mutant yeasts defect in either DHFS or FPGS activity. Protein extracts from the complemented yeast were used to confirm the specific function of the enzyme in vitro. Three cDNA's encoded for folylpolyglutamate synthetase activity (FPGS) but did not exhibit any dihydrofolate synthetase activity (DHFS). Interestingly, in contrast to any other FPGS analyzed in other organisms, Arabidopsis has a set of FPGS's, which not only have different subcellular locations but are encoded by three different genes. One of them, named AtDFB (At5g05980), encoded for the FPGS located in the stroma of chloroplasts catalyzing the addition of glutamyl residues to the different tetrafolate derivatives. The fact that each compartment of the cell possesses its own, probably transcriptional regulated FPGS supports the view that the unconjugated form of tetrahydrofolate (THF) may represent the transport form of THF which has to be distributed between mitochondria (origin of THF), cytosol and chloroplasts. The FPGS in generating the polyglutamylated isoforms prevent the transport of those different derivatives and process their cell-compartment-dependent biosynthesis [PMID 11752472].
3. L-serine + a tetrahydrofolate <=> glycine + a 5,10-methylenetetrahydrofolate + H2O (EC 2.1.2.1; GLYOHMETRANS-RXN)
   enzyme: serine hydroxymethyltransferase, encoded by AT4G37930; evidence: PMID 16661733, 15659103, 2201683, 1536856, 8480361, 15888445. Note: A mutant of the serine hydroxymethyltransferase (originally called stm [PMID 16661733] and later renamed shmt1 [PMID 15659103] and shm1 [PMID 10806255]) has been reported in Arabidopsis [PMID 16661733] and later mapped to AT4G37930. Several potential homologs of this enzyme are reported for Arabidopsis (see Gene-Reaction schematic below). Serine hydroxymethyltransferase (SHMT) catalyzes the reversible conversion of 5,10-methylene-tetrahydrofolate and glycine to form serine and tetrahydrofolate. It was demonstrated that this enzyme possesses a second catalytic activity converting 5,10-methenyl-tetrahydrofolate to 5-formyl-tetrahydrofolate in the presence of glycine as shown for isolated SHMT from rabbit liver and E. coli [PMID 2201683] [PMID 1536856]. The SHMT prefers polyglutamylated substrates (Km = 40 uM) to monoglutamylated substrates (140 uM). This enzyme is thought to be the main catalyst for 5-formyl-tetrahydrofolate (5-CHO-THF) formation in plants as well but a spontaneous hydrolysis of 5,10-methenyl-tetrahydrofolate to 5-CHO-THF may also occur [PMID 11087421, 15888445]. The role of 5-CHO-THF in the C1-metabolism still remains to be solved. 5-CHO-THF is the most stable natural folate and the only one that does not serve as a cofactor in one-carbon metabolism. Instead, 5-CHO-THF is a potent inhibitor of SHMT and most other folatedependent enzymes in vitro and thought to be regulated by 5-formyltetrahydrofolate cycloligase during photorespiration [PMID 8480361] [PMID 15888445].
   enzyme: glycine hydroxymethyltransferase, encoded by AT4G13930, AT1G22020, AT1G36370, AT5G26780, AT4G13890, AT4G32520
   enzyme: serine hydroxymethyltransferase, gene not recorded; located in mitochondrion; evidence: PMID 2201683, 1536856, 11087421, 8480361, 15888445. Note: A mutant of the serine hydroxymethyltransferase has been reported in Arabidopsis and later mapped to AT4G37930, but several potential homologs of this enzyme are reported for Arabidopsis (see Gene-Reaction schematic below). Serine hydroxymethyltransferase (SHMT) catalyzes the reversible conversion of 5,10-methylene-tetrahydrofolate and glycine to form serine and tetrahydrofolate. It was demonstrated that this enzyme possesses a second catalytic activity converting 5,10-methenyl-tetrahydrofolate to 5-formyl-tetrahydrofolate in the presence of glycine as shown for isolated SHMT from rabbit liver and E. coli [PMID 2201683] [PMID 1536856]. The SHMT prefers polyglutamylated substrates (Km = 40 uM) to monoglutamylated substrates (140 uM). This enzyme is thought to be the main catalyst for 5-formyl-tetrahydrofolate (5-CHO-THF) formation in plants as well but a spontaneous hydrolysis of 5,10-methenyl-tetrahydrofolate to 5-CHO-THF may also occur [PMID 11087421]. The role of 5-CHO-THF in the C1-metabolism still remains to be solved. 5-CHO-THF is the most stable natural folate and the only one that does not serve as a cofactor in one-carbon metabolism. Instead, 5-CHO-THF is a potent inhibitor of SHMT and most other folatedependent enzymes in vitro and thought to be regulated by 5-formyltetrahydrofolate cycloligase during photorespiration [PMID 8480361] [PMID 15888445].
4. a 5,10-methylenetetrahydrofolate + L-glutamate + ATP => a 5,10-methylenetetrahydrofolate + ADP + phosphate (EC 6.3.2.17; RXN0-2921)
   enzyme: methylene-THF folylpolyglutamate synthetase, encoded by AT3G10160; located in mitochondrial matrix; evidence: PMID 11752472. Note: The Arabidopsis genome was searched for sequences similar to dihydrofolate synthetase/folylpolyglutamate synthetase (DHFS/FPGS) signatures and four cDNA's were retrieved. The molecular functions of the cDNA's were tested by functional complementing mutant yeasts defect in either DHFS or FPGS activity. Protein extracts from the complemented yeast were used to confirm the specific function of the enzyme in vitro. Three cDNA's encoded for folylpolyglutamate synthetase activity (FPGS) but did not exhibit any dihydrofolate synthetase activity (DHFS). Interestingly, in contrast to any other FPGS analyzed in other organisms, Arabidopsis has a set of FPGS's, which not only have different subcellular locations but are encoded by three different genes. One of them, named AtDFC (At3g10160), encoded for the FPGS located in the matrix of mitochondria catalyzing the addition of glutamyl residues to the different tetrafolate derivatives. The fact that each compartment of the cell possesses its own, probably transcriptional regulated FPGS supports the view that the unconjugated form of tetrahydrofolate (THF) may represent the transport form of THF which has to be distributed between mitochondria (origin of THF), cytosol and chloroplasts. The FPGS in generating the polyglutamylated isoforms prevent the transport of those different derivatives and process their cell-compartment-dependent biosynthesis [PMID 11752472].
5. a tetrahydrofolate + L-glutamate + ATP => a tetrahydrofolate + ADP + phosphate (EC 6.3.2.17; FOLYLPOLYGLUTAMATESYNTH-RXN)
   enzyme: folylpolyglutamate synthetase, encoded by AT3G55630; located in cytosol; evidence: PMID 11752472. Note: The Arabidopsis genome was searched for sequences similar to dihydrofolate synthetase/folylpolyglutamate synthetase (DHFS/FPGS) signatures and four cDNA's were retrieved. The molecular functions of the cDNA's were tested by functional complementing mutant yeasts defect in either DHFS or FPGS activity. Protein extracts from the complemented yeast were used to confirm the specific function of the enzyme in vitro. Three cDNA's encoded for folylpolyglutamate synthetase activity (FPGS) but did not exhibit any dihydrofolate synthetase activity (DHFS). Interestingly, in contrast to any other FPGS analyzed in other organisms, Arabidopsis has a set of FPGS's, which not only have different subcellular locations but are encoded by three different genes. One of them, named AtDFD (At3g55630), encoded for the FPGS located in the cytosol catalyzing the addition of glutamyl residues to the different tetrafolate derivatives. The fact that each compartment of the cell possesses its own, probably transcriptional regulated FPGS supports the view that the unconjugated form of tetrahydrofolate (THF) may represent the transport form of THF which has to be distributed between mitochondria (origin of THF), cytosol and chloroplasts. The FPGS in generating the polyglutamylated isoforms prevent the transport of those different derivatives and process their cell-compartment-dependent biosynthesis [PMID 11752472].
   enzyme: dihydrofolate synthetase, encoded by DFA (AT5G41480); located in mitochondrial matrix; evidence: PMID 11752472. Note: The Arabidopsis genome was searched for sequences similar to dihydrofolate synthetase/folylpolyglutamate synthetase (DHFS/FPGS) signatures and four cDNA's were retrieved. The molecular functions of the cDNA's were tested by functional complementing mutant yeasts defect in either DHFS or FPGS activity. Protein extracts from the complemented yeast were used to confirm the specific function of the enzyme in vitro. One of the cDNA's, named AtDFA (At5g41480), encoded for the dihydrofolate synthetase (DHFS) in Arabidopsis thaliana catalyzing the conversion from 7,8-dihydropteroate to 7,8-dihydrofolate but did not exhibit any folypolylglutamate synthase activity [PMID 11752472]. The mitochondrial location of the enzymes marks this compartment as the only one with a complete set of all enzymes involved in folate biosynthesis.
   enzyme: folylpolyglutamate synthetase, encoded by AT3G10160; located in mitochondrial matrix; evidence: PMID 11752472. Note: The Arabidopsis genome was searched for sequences similar to dihydrofolate synthetase/folylpolyglutamate synthetase (DHFS/FPGS) signatures and four cDNA's were retrieved. The molecular functions of the cDNA's were tested by functional complementing mutant yeasts defect in either DHFS or FPGS activity. Protein extracts from the complemented yeast were used to confirm the specific function of the enzyme in vitro. Three cDNA's encoded for folylpolyglutamate synthetase activity (FPGS) but did not exhibit any dihydrofolate synthetase activity (DHFS). Interestingly, in contrast to any other FPGS analyzed in other organisms, Arabidopsis has a set of FPGS's, which not only have different subcellular locations but are encoded by three different genes. One of them, named AtDFC (At3g10160), encoded for the FPGS located in the matrix of mitochondria catalyzing the addition of glutamyl residues to the different tetrafolate derivatives. The fact that each compartment of the cell possesses its own, probably transcriptional regulated FPGS supports the view that the unconjugated form of tetrahydrofolate (THF) may represent the transport form of THF which has to be distributed between mitochondria (origin of THF), cytosol and chloroplasts. The FPGS in generating the polyglutamylated isoforms prevent the transport of those different derivatives and process their cell-compartment-dependent biosynthesis [PMID 11752472].
   enzyme: folylpolyglutamate synthetase, encoded by AT5G05980; located in chloroplast stroma; evidence: PMID 11752472. Note: The Arabidopsis genome was searched for sequences similar to dihydrofolate synthetase/folylpolyglutamate synthetase (DHFS/FPGS) signatures and four cDNA's were retrieved. The molecular functions of the cDNA's were tested by functional complementing mutant yeasts defect in either DHFS or FPGS activity. Protein extracts from the complemented yeast were used to confirm the specific function of the enzyme in vitro. Three cDNA's encoded for folylpolyglutamate synthetase activity (FPGS) but did not exhibit any dihydrofolate synthetase activity (DHFS). Interestingly, in contrast to any other FPGS analyzed in other organisms, Arabidopsis has a set of FPGS's, which not only have different subcellular locations but are encoded by three different genes. One of them, named AtDFB (At5g05980), encoded for the FPGS located in the stroma of chloroplasts catalyzing the addition of glutamyl residues to the different tetrafolate derivatives. The fact that each compartment of the cell possesses its own, probably transcriptional regulated FPGS supports the view that the unconjugated form of tetrahydrofolate (THF) may represent the transport form of THF which has to be distributed between mitochondria (origin of THF), cytosol and chloroplasts. The FPGS in generating the polyglutamylated isoforms prevent the transport of those different derivatives and process their cell-compartment-dependent biosynthesis [PMID 11752472].

Genes (14): AT2G12200, THFS, AT2G12280, DFD, DFC, DFB, SHM1, SHM4, SHM6, SHM7, SHM2, EDA36, SHM3, GLA1
